ANKFY1: pathway-derived functional interactions
Reactome functional interaction network. Organism: Homo sapiens.

ANKFY1 is functionally linked, without direction, to [same complex, shared input] RHOD.